Nicotine
Mustela putorius furo, Comparative Toxicogenomics Database, MeSH D009538

Interactions in context:
- Nicotine affects the activity of [CHRNA4 protein alternative form binds to CHRNB2 protein alternative form] (PMID 16569710)
- Nicotine results in increased activity of [CHRNA4 protein binds to CHRNB2 protein] (PMID 16569710)
